Organism: Homo sapiens
Source: DisGeNet, disease

Members (14):
ADA, AK2, CD3D, CD3E, CHD7, DCLRE1C, IL2RG, IL7R, JAK3, LIG4, RAG1, RAG2, TFRC, ZAP70

Category: Omenn Syndrome